Chlormequat: biotransformation pathway (enviPath, EAWAG-SOIL)

[14C]-Chlormequat-chloride degradation was studied in the four soils (Speyer 2.2, loamy sand; Itingen, silt loam; Collombey, loamy sand; Les Evouettes, silt loam). 
In three of the soils (Speyer 2.2, Collombey and Les Evouettes), the main route of dissipation of the parent compound was mineralisation (51.2-61.1% after 112 days of incubation). The amount of bound residue increased with time to 24.2-27.8% after 112 days. Volatile organic compounds accounted for ≤0.2% of the total AR at all time points. The Itingen soil differs from the other three soils with a slower rate of mineralisation (28.3% at 112 days) and a larger quantity of soil metabolites forming. Total amounts of unidentified soil metabolites accounted for more than 10% of the total AR at six consecutive time points, peaking at 43.7% at day 56. However, these metabolites were not identified further as the full route of degradation was performed for the Speyer 2.2 soil only. 
Extensive characterisation of extractable soil residues was carried out in a single soil, Speyer 2.2, in which only minor unidentified metabolites were found in the soil extracts (<10% of the total AR), with one unidentified metabolite which remained at the start position during the TLC analysis occurring at a maximum of 7.2% (>5% at two consecutive occasions). This unidentified metabolite did not co-chromatograph with either of the reference compounds tested (choline chloride and acetylcholine chloride) however it will require further consideration according to the EU Guidance document on assessing the relevance of metabolites in ground water (Ref. SANCO/221/2000-rev.10). 
The parent decay was fitted to first order kinetics following non-linear regression. The calculated DT50 values (at 20°C and normalised to field capacity moisture content) are 31.6, 19.8, 24.4, and 17.0 days for Speyer 2.2, Intingen; Collombey, Les Evouettes respectively (Geometric mean of 22.6 days). 
The Rapporteur noted that soils used to study the route and rate of degradation had relatively small clay contents (4.3-7.0%), lower than recommended by the SETAC guidelines (1995). In Section B.8.2.1 it was seen that the soil with the highest soil clay content demonstrated the highest adsorption of chlormequat-chloride. Therefore it is suggested by the Rapporteur that if soils with higher clay content had been used in the present study, adsorption could have been greater and therefore microbial degradation may have been reduced. When taking into account the relatively large margins of safety associated with the ground and surface water exposure assessments the Rapporteur considered that additional testing of further soils would not have resulted in a significantly different assessment. Therefore overall the Rapporteur accepted that the test soils selected provided an adequate estimation of degradation of chlormequat-chloride and no further information is required. .